Compound: Nicotyrine
KEGG compound C10161
Also called: beta-Nicotyrine

## Properties
- Formula: C10H10N2
- Exact mass: 158.0844
- Mol weight: 158.1998

## Classification
- Phytochemical compounds > Alkaloids > Alkaloids derived from nicotinic acid > Pyridine alkaloids

## Cross-references
- CAS: 487-19-4
- PubChem: 12347
- ChEBI: 183813 7564
- KNApSAcK: C00002058
- 3DMET: B03595
- NIKKAJI: J6.018F
